IkB (Inhibitoes of Nuclear factor kappa-B (NFkB))
Signalling relations curated in SPIKE. Organism: Homo sapiens.

Family with members: NFKBIA, NFKBIB, NFKBIE, NFKBID, NFKBIZ
Upstream: IKK inhibits (-) the regulation of NFkB by IkB by phosphorylation, acting on IkB
Upstream: IKK inhibits (-) IkB by phosphorylation [Pan 2000, PMID 10644043]
Downstream: IkB inhibits (-) NFkB by physical interaction [Pan 2000, PMID 10644043]